Pathway figure: A, Potential mechanism of action of AB*56 at neuronal surface
Paper: β-Amyloid Modulation of Synaptic Transmission and Plasticity. Deepa V. Venkitaramani, et al. J Neurosci. 2007 Oct 31;27(44):11832-11837. PMC2671021, F2

Caption: A, Potential mechanism of action of Aβ*56 at neuronal surface. Monomeric forms of Aβ assemble into progressively larger oligomers, and these are detected in both intracellular endosomes and the extracellular space. One of the larger oligomers (Aβ*56) has been shown to disrupt learning in healthy rats. It is thought to disrupt synaptic NMDA and AMPA receptor trafficking. B, Recent work suggests that Aβ may act as part of a negative feedback signaling pathway. Enhanced synaptic activity leads to increased APP processing to Aβ, which leads to synaptic AMPA receptor endocytosis and reduced synaptic activity. LMW, Low molecular weight; HMW, high molecular weight; α7nAChR, α7-nicotinic acetylcholine receptor; AMPAR, AMPA receptor; NMDAR, NMDA receptor; mGluR, metabotropic glutamate receptor.
